Organism: Tropheryma whipplei (strain Twist) (Whipple's bacillus)

Sub-pathway: dimethylallyl diphosphate from (2E)-4-hydroxy-3-methylbutenyl diphosphate
Step 1 of 1: 4-hydroxy-3-methylbut-2-enyl diphosphate reductase, gene ispH (TWT_642), UniProt Q83MR9, EC 1.17.7.4
  isopentenyl diphosphate + 2 oxidized [2Fe-2S]-[ferredoxin] + H2O = (2E)-4-hydroxy-3-methylbut-2-enyl diphosphate + 2 reduced [2Fe-2S]-[ferredoxin] + 2 H(+) [RHEA:24488]
  dimethylallyl diphosphate + 2 oxidized [2Fe-2S]-[ferredoxin] + H2O = (2E)-4-hydroxy-3-methylbut-2-enyl diphosphate + 2 reduced [2Fe-2S]-[ferredoxin] + 2 H(+) [RHEA:24825]
  Cofactors: [4Fe-4S] cluster
  Evidence for the pathway: by sequence model

Pathway: dimethylallyl diphosphate biosynthesis (isoprenoid biosynthesis) in Tropheryma whipplei (strain Twist) (Whipple's bacillus).
